(R)-pantothenate biosynthesis in Frankia casuarinae (strain DSM 45818 / CECT 9043 / HFP020203 / CcI3)

Class: Cofactor biosynthesis

Sub-pathway: (R)-pantoate from 3-methyl-2-oxobutanoate
Step 1 of 2: 3-methyl-2-oxobutanoate hydroxymethyltransferase, gene panB (Francci3_3149), UniProt Q2J886, EC 2.1.2.11
  (6R)-5,10-methylene-5,6,7,8-tetrahydrofolate + 3-methyl-2-oxobutanoate + H2O = 2-dehydropantoate + (6S)-5,6,7,8-tetrahydrofolate [RHEA:11824]
  Cofactors: Mg(2+)
  Location: Cytoplasm
  Evidence for the pathway: by sequence model

Sub-pathway: beta-alanine from L-aspartate
Step 1 of 1: Aspartate 1-decarboxylase 1, gene panD1 (Francci3_1112), UniProt Q2JE00, EC 4.1.1.11
  L-aspartate + H(+) = beta-alanine + CO2 [RHEA:19497]
  Cofactors: pyruvate
  Location: Cytoplasm
  Function: Catalyzes the pyruvoyl-dependent decarboxylation of aspartate to produce beta-alanine.
  Evidence for the pathway: by sequence model
Step 1 of 1: Aspartate 1-decarboxylase 2, gene panD2 (Francci3_4376), UniProt Q2J4S0, EC 4.1.1.11
  L-aspartate + H(+) = beta-alanine + CO2 [RHEA:19497]
  Cofactors: pyruvate
  Location: Cytoplasm
  Function: Catalyzes the pyruvoyl-dependent decarboxylation of aspartate to produce beta-alanine.
  Evidence for the pathway: by sequence model
